Caption: . The pink bollworm sex pheromone biosynthetic pathway based on [].
Paper: Pheromone gland transcriptome of the pink bollworm moth, Pectinophora gossypiella: Comparison between a laboratory and field population. Xiaoyi Dou, et al. PLoS One. 2019;14(7):e0220187. PMC6645563, F1
Pathway figure: Pheromone gland transcriptome of the pink bollworm moth, Pectinophora gossypiella: Comparison between a laboratory and field population
